Pathway figure: TRAIL signalling pathway
Paper: Insight into the divergent role of TRAIL in non‐neoplastic neurological diseases. Shiqi Gao, et al. J Cell Mol Med. 2020 Oct;24(19):11070-11083. PMC7576257, Figure 1
Possible Homo sapiens genes, matched automatically to the figure's text: BID, FADD, TRADD, TRAF2, BAX, XIAP

Caption: The TRAIL signalling pathway. A, Apoptotic signalling pathway. The binding of soluble TRAIL to the homotrimer of DR4/5, the DD on receptors, the recruited FADD and pro‐caspase 8 form the DISC complex, which triggers autocatalytic activation of caspase 8 in DISC. Subsequently, in (A1) extrinsic pathway, caspase 8 activates caspase 3/6/7 directly; in (A2) intrinsic pathway, caspase 8 cleaves Bid into tBid which later interact with Bax/Bac on the mitochondrial membrane leading to lysis of mitochondria. The Cyt‐C released from mitochondria cleaves pro‐caspase 9 into caspase 9 in apoptosome complex, which in turn activates caspase 3/6/7. The effector caspase 3/6/7 activated by both pathways induces cell apoptosis. B, Non‐apoptotic signalling pathway. Adaptor proteins including TRADD, TRAF2, RIP1 and IKK‐γ are recruited to form the secondary signalling complex through a serious complex processes involving several molecules such as NF‐κB, P38/MAPK, JNK, PI3K/Akt and ERK. These pathways induce cell survival, proliferation and migration among other processes. APAF‐1, apoptotic protease–activating factor‐1; Bcl‐2, Bcl‐XL, Mcl‐1, Bac, Bax all belong to Bcl‐2 family, B cell leukaemia 2 family; Bid, BH3 domain–containing protein; c‐FLIP, cellular FADD‐like IL‐1β–converting enzyme inhibitory protein; DISC, death‐inducing signalling complex; DR4/5, death receptor 4/5; ERK, extracellular regulated kinase; FADD, Fas‐associated death domain; IKK‐γ, inhibitor of κB (IκB) kinase‐γ; JNK, c‐Jun N‐terminal kinase; MAPK, mitogen‐activated protein kinases; NF‐κB, nuclear factor kappa‐light‐chain‐enhancer of activated B cells; PI3K, phosphatidylinositide 3‐kinases; RIP1, receptor‐interacting kinase 1; tBid, truncated Bid; TRADD, TNFR1‐associated death domain; TRAF2, TNF receptor–associated factor 2; TRAIL, TNF‐related apoptosis‐inducing ligand; TRAIL‐R, TNF‐related apoptosis‐inducing ligand receptor; XIAP, X‐linked inhibitor of apoptosis protein
